Compound: Diethyl sulfate
KEGG compound C14706
Also called: DES

## Properties
Formula: C4H10O4S
Exact mass: 154.0300
Mol weight: 154.19

## Cross-references
CAS: 64-67-5
PubChem: 17395705
ChEBI: 34699
NIKKAJI: J2.811H
